# TRAF3IP1-TUBB2B complex

Organism: Homo sapiens
Source: CORUM
Cell line: HEK293 cells, human squamous carcinoma HSC-2 cells
Purification: coimmunoprecipitation; western blot; confocal microscopy
Reference: PMID 20391533

MIP-T3 (microtubule-interacting protein associated with TRAF3, TRAF3IP1) is a novel inhibitor of IL-13 signaling as an IL-13R1-binding protein. It was found to interact with tubulin TUBB2B. The interaction of MIP-T3 with both actin filaments and microtubule suggested that MIP-T3 may play an important role in regulation of cytoskeleton dynamics in cells (PMID: 20391533).

Subunits (2):
- TUBB2B (tubulin beta 2B class IIb): Tubulin beta-2B chain
- IFT54 (intraflagellar transport 54): TRAF3-interacting protein 1

Synonyms: MIPT3-TUBB2B complex
Functions: signal transduction; interleukin-13 binding; beta-tubulin binding
Disease: A mutation in the beta-tubulin gene TUBB2B was found to be associated with complex malformation of cortical development and deficits in axonal guidance (PMID: 22591407).
